MNXR176058: RXN-11482.c

Reaction: NADP(+) + Pimelyl-[acyl-carrier protein] methyl ester = a (2E)-enoylpimeloyl-[acp] methyl ester + NADPH
Not balanced or not checked.
Compounds:
- NADP(+) (MNXM5; chebi:58349), C21H25N7O17P3, charge -3, SMILES NC(=O)C1=CC=C[N+]([C@@H]2O[C@H](COP(=O)([O-])OP(=O)([O-])OC[C@H]3O[C@@H](N4C=NC5=C4N=CN=C5N)[C@H](OP(=O)([O-])[O-])[C@@H]3O)[C@@H](O)[C@H]2O)=C1
- Pimelyl-[acyl-carrier protein] methyl ester (MNXM727684; seedM:cpd21088)
- a (2E)-enoylpimeloyl-[acp] methyl ester (MNXM727024; metacycM:Enoylpimeloyl-ACP-methyl-esters), C22H35N3O11PS*2, charge -1, SMILES [*]N[C@@H](COP(=O)([O-])OCC(C)(C)[C@@H](O)C(=O)NCCC(=O)NCCSC(=O)/C=C/CCCC(=O)OC)C([*])=O
- NADPH (MNXM738702; chebi:57783), C21H26N7O17P3, charge -4, SMILES NC(=O)C1=CN([C@@H]2O[C@H](COP(=O)([O-])OP(=O)([O-])OC[C@H]3O[C@@H](N4C=NC5=C4N=CN=C5N)[C@H](OP(=O)([O-])[O-])[C@@H]3O)[C@@H](O)[C@H]2O)C=CC1
EC numbers: 1.3.1.10 (enoyl-[acyl-carrier-protein] reductase (NADPH, Si-specific))

The same reaction in each source database:
- ModelSEED rxn21863 (RXN-11482.c): NADPH + H+ + Enoylpimeloyl-ACP-methyl-esters = NADP + Pimelyl-[acyl-carrier protein] methyl ester
- ModelSEED rxn38339 (RXN-11482.d): NADPH + H+ + Enoylpimeloyl-ACP-methyl-esters = NADP + Pimelyl-[acyl-carrier protein] methyl ester
